Relations between molecules in a Homo sapiens pathway from HumanCyc.
Pathway Commons derived these pairs by rule from the database's reactions. Any PMIDs belong to those reactions, and may not test the pair.

- all-trans-retinol is consumed under control of RBP1 [PMID 7199377]; RBP2 [PMID 1542003]; RBP5.
- XDH controls production of all-trans-retinoate [PMID 18569334].

Genes (4): RBP1, RBP2, RBP5, XDH
Small molecules (2): all-trans-retinoate; all-trans-retinol

Pathway: retinoate biosynthesis II